Complex: GNB1-GNG2-HDAC5 complex
Organism: Bos taurus
Source: CORUM 5.0

Subunits:
1. GNB1
2. GNG2
3. HDAC5